Organism: Mus musculus

Ligands in cell-cell communication lists:
- Gly (made or released through Shmt1+Shmt2+Slc32a1): listed by NeuronChatDB; Neurotransmitter
- Glycine: listed by MEBOCOST; metabolite receptor

Receptor: Glra4
Protein name: Glycine receptor subunit alpha-4